# type IV pilus assembly protein PilC
KEGG ortholog K02653
Symbol: pilC

Functional classification:
  KEGG Orthology (KO) > Brite Hierarchies > Protein families: signaling and cellular processes > Secretion system
  KEGG Orthology (KO) > Brite Hierarchies > Protein families: signaling and cellular processes > Bacterial motility proteins
  Secretion system > Type II secretion system > Pilin secretion/fimbrial assembly protein
  Bacterial motility proteins > Pilus system > Pilus assembly proteins

Genes in model organisms:
  Synechocystis sp. PCC 6803: gspF, pilC

Cross-references:
  COG: COG1459
  TC: 3.A.15.2

References:
  Bischof LF et al. The Type IV Pilus Assembly ATPase PilB of Myxococcus xanthus Interacts with the Inner Membrane Platform Protein PilC and the Nucleotide-binding Protein PilM. J Biol Chem 291:6946-57 (2016) doi:10.1074/jbc.M115.701284
